Category: class a rhodopsin lipid cannabinoid
Organism: Homo sapiens
Source: GPCRdb, functional category of intercellular communication
Parent category: receptor

Members (2):
CNR1, CNR2